Candidate Homo sapiens genes, from OCR of the figure and alias matching: SMAD4, SMAD3, FOXG1, CDK1, E2F4, MYC, ATF3

Caption: The transforming growth factor β (TGF-β)-induced transcriptional program and its alterations in cancer. The diagram depicts mutations or alterations that occur in genes that encode mediators of the TGF-β signaling pathway in distinct types of human cancers. Shown are the transcriptional components underlying the principal TGF-β cytostatic responses in epithelial cells. Indicated in red are the targets of alterations present in distinct types of human cancers converging on the TGF-β target genes that mediate cell cycle arrest.
Paper: TGF-β Family Signaling in Tumor Suppression and Cancer Progression. Joan Seoane, et al. Cold Spring Harb Perspect Biol. 2017 Dec;9(12):a022277. PMC5710110, F3
Pathway figure: Transforming growth factor B (TGFB)-induced transcriptional program and its alterations in cancer
